SLC2A8 (Homo sapiens): relations recorded in Comparative Toxicogenomics Database
Gene-to-gene relations here were derived automatically, often by joining two papers through a shared chemical. They need not mean that one gene acts on the other.

SLC2A8 has its expression controlled by PPARA [PMID 19710929].
SLC2A8 is affected by 2,3,7,8-tetrachlorodibenzodioxine [PMID 20106945, 21632981, 26238291, 33387578]; 2-palmitoylglycerol [PMID 37199045]; avobenzone [PMID 31016361]; benzo[a]pyrene [PMID 22316170, 26238291, 27901495]; beta-naphthoflavone [PMID 19737606]; bisphenol A [PMID 31601247]; cadmium dichloride [PMID 26472689]; cisplatin [PMID 27594783]; copper(II) sulfate [PMID 19549813]; cyclosporin A [PMID 25562108]; fulvestrant [PMID 31601247]; gallic acid [PMID 34408198]; hydrogen peroxide [PMID 20044591]; ivermectin [PMID 32959892]; leflunomide [PMID 28988120]; methyl methanesulfonate [PMID 23649840]; paracetamol [PMID 22230336, 33387578]; pirinixic acid [PMID 19710929]; quercetin [PMID 21632981]; sunitinib [PMID 31533062]; temozolomide [PMID 31758290]; testosterone [PMID 33359661]; zidovudine [PMID 24292225].